Published model iRS1563: Fatty Acid Degradation
Organism: Zea mays
13 reactions and 19 genes.
The model file names no subsystems; reactions are grouped by the subsystem or pathway that their identifiers have in BiGG, VMH, KEGG or MetaCyc, so a group may be only a fragment of its pathway.

reaction | equation | compartment | EC | gene rule | PMID
R00238_c: Acetyl-CoA:acetyl-CoA C-acetyltransferase | 2 Acetyl-CoA ⇌ CoA + Acetoacetyl-CoA | cytoplasm | - | LOC100283562 [GRMZM2G069758] | -
R00238_m: Acetyl-CoA:acetyl-CoA C-acetyltransferase | 2 Acetyl-CoA ⇌ CoA + Acetoacetyl-CoA | mitochondrion | - | - | -
R00238_p: Acetyl-CoA:acetyl-CoA C-acetyltransferase | 2 Acetyl-CoA ⇌ CoA + Acetoacetyl-CoA | plastid | - | LOC100279822 [GRMZM2G061135] or LOC100191838 [GRMZM2G117198] | -
R00238_x: Acetyl-CoA:acetyl-CoA C-acetyltransferase | 2 Acetyl-CoA ⇌ CoA + Acetoacetyl-CoA | peroxisome | - | LOC103632784 [GRMZM2G060369] or LOC542733 [GRMZM2G154397] or LOC103632784 [GRMZM2G060369] or LOC100282888 [GRMZM2G461159] | -
R00638_c: aldehyde:acceptor oxidoreductase | H2O + Hydrogen-acceptor + Aldehyde ⇌ Hydrogen-donor + Fatty acid | cytoplasm | - | GRMZM2G454425 | -
R01175_x: Butanoyl-CoA:oxygen 2-oxidoreductase | FAD + Butanoyl-CoA → Crotonoyl-CoA + FADH2 | peroxisome | - | LOC100274380 [GRMZM2G108514] | -
R03026_x: (S)-3-Hydroxybutanoyl-CoA hydro-lyase | (S)-3-Hydroxybutanoyl-CoA ⇌ H2O + Crotonoyl-CoA | peroxisome | - | LOC100274307 [GRMZM2G096020] | -
R01279_x: Palmitoyl-CoA:oxygen 2-oxidoreductase | FAD + Palmitoyl-CoA → FADH2 + trans-Hexadec-2-enoyl-CoA | peroxisome | - | LOC100193636 [GRMZM2G377341] | -
R02487_c: Glutaryl-CoA:(acceptor) 2,3-oxidoreductase (decarboxylating) | FAD + H+ + Glutaryl-CoA ⇌ CO2 + Crotonoyl-CoA + FADH2 | cytoplasm | - | Dwarf1 [GRMZM2G036340] and Dwarf1 [GRMZM2G036340] | -
R03777_x: Octanoyl-CoA:oxygen 2-oxidoreductase | FAD + Octanoyl-CoA → FADH2 + trans-Oct-2-enoyl-CoA | peroxisome | - | LOC100284703 [GRMZM2G124313] and LOC100281305 [GRMZM2G109967] | -
R03857_x: Lauroyl-CoA:(acceptor) 2,3-oxidoreductase | FAD + Lauroyl-CoA → FADH2 + 2-trans-Dodecenoyl-CoA | peroxisome | - | LOC100279513 [GRMZM2G033208] and LOC100279513 [GRMZM2G033208] | -
R04751_x: Hexanoyl-CoA:(acceptor) 2,3-oxidoreductase | FAD + Hexanoyl-CoA → FADH2 + trans-Hex-2-enoyl-CoA | peroxisome | - | LOC542463 [GRMZM2G131205] or LOC542463 [GRMZM2G131205] | -
R04754_x: Decanoyl-CoA:(acceptor) 2,3-oxidoreductase | FAD + Decanoyl-CoA → FADH2 + trans-Dec-2-enoyl-CoA | peroxisome | - | (LOC100274307 [GRMZM2G096020] and LOC100283944 [GRMZM2G145179]) or LOC100382272 [GRMZM2G055320] or LOC103653944 [GRMZM2G054013] or LOC100382272 [GRMZM2G055320] or LOC100382272 [GRMZM2G055320] or LOC100191850 [GRMZM2G122787] | -